SynGO synapse annotation of Cacna2d1
Organism: Mus musculus
Type: Gene Ontology causal activity model
Rationale: Cacna2d1 was detected in Liquid chromatography-mass spectrometry results of LDCVs. Figure 1: Subcellular fractionation shows immunoblotting of Cacna2d1 in LDCVs fraction. Figure 2A: Double immunofluorescence staining shows the distribution of Cacna2d1(green) with Substance P positive LDCV (red). Figure 2B: Post-embedding immunogold (inset) staining against Cacna2d1 displays localisation on the surface of LDCV. 18/01/2021 Dnyanada: The paper does not provide any information on the specificity of the antibody used.. Experimental description: Mice were used for EM and immunostaining experiments, while rats were used for subcellular fractionation and MS. No mention of mouse strain used ...Authors were contacted for retrieving this information (15/05/2020 Dnyanada, [e-mail address])

Annotated activities:
1. activity of Cacna2d1 [cell fractionation, electron microscopy, immunodetection assay, mass spectrometry, wide-field fluorescence microscopy: PMID 21321602]
   occurs in: neuronal dense core vesicle (part of spinal cord) [PMID 21321602]

Gene products: Cacna2d1